Relations of Homo sapiens COA3 in Comparative Toxicogenomics Database, through Pathway Commons
Gene-to-gene relations here were derived automatically, often by joining two papers through a shared chemical. They need not mean that one gene acts on the other.

COA3 has its expression controlled by INS [PMID 28628672].
COA3 is affected by (-)-epigallocatechin 3-gallate [PMID 22079256]; 3-isobutyl-1-methyl-7H-xanthine [PMID 28628672]; CGP 52608 [PMID 28238834]; acrylamide [PMID 32763439]; aristolochic acid A [PMID 33212167]; benzo[a]pyrene [PMID 32234424]; bisphenol A [PMID 30903817, 33376534]; bisphenol F [PMID 28628672]; cadmium atom [PMID 35301059]; cisplatin [PMID 27392435]; cobalt dichloride [PMID 19320972, 19376846]; copper(II) sulfate [PMID 19549813]; cyclosporin A [PMID 20106945, 25562108]; dexamethasone [PMID 28628672]; doxorubicin [PMID 29803840]; hydralazine [PMID 17183730]; indometacin [PMID 28628672]; isobutanol [PMID 29432896]; ivermectin [PMID 32959892]; nickel atom [PMID 23195993]; paracetamol [PMID 25704631, 29067470, 33387578]; potassium chromate [PMID 22079256]; sodium arsenite [PMID 34032870]; urethane [PMID 28818685]; valproic acid [PMID 17183730, 25979313].
COA3 is in a complex with RORA.